Dehydrodolichyl diphosphate synthase (gene DHDDS, UniProt Q5T0A1, HMDBP09224, locus 1p36.11)

Organism: Homo sapiens
Type: enzyme
General function: Involved in transferase activity, transferring alkyl or aryl (other than methyl) groups
Domains: Prenyltransf (PF01255)

Reactions:
reaction R05556 (experimental data)

Associated metabolites:
Undecaprenyl diphosphate

Gene Ontology:
Function: transferase activity, transferring alkyl or aryl (other than methyl) groups; transferase activity; catalytic activity